Stages of innate lymphoid cell (ILC) development
Shaping Innate Lymphoid Cell Diversity. Qiutong Huang, et al. Front Immunol. 2017;8:1569. PMC5697340, F1

Overview of stages of innate lymphoid cell (ILC) development. (A) Current understanding of the regulation of peripheral ILC subsets. A variety of different transcription factors are required for the development of peripheral ILC subsets. Key transcription factors (red) are responsible for the lineage determination of the canonical ILC subsets (top panel). ILC subsets can also be further differentiated and categorized based on the organ in which they reside, functional differences, or the expression of different receptors and surface markers (middle panel). In response to activation signals, ILCs are able to produce effector molecules and cytokines to mediate an appropriate immune response (bottom panel). (B) Schematic showing the current understanding of ILC development from the common lymphoid progenitor (CLP) through multiple intermediary stages on their way to becoming mature ILC subsets ILC1, 2, and 3. CLP has multi-lineage potential, including T and B cell fate, but this potential is gradually lost as the progenitors differentiate into the more lineage restricted αLP. This occurs through the intermediate α4β7+ CLP and αLP/common helper-like ILC precursor (CHILP) progenitors or through an alternative pathway via the early innate lymphoid progenitors (EILPs). Within the αLP population, the natural killer (NK) cell lineage diverges from the ILC lineage and the ILC precursor (ILCp) exclusively develops into the remaining mature ILCs in the periphery. (C) Dynamic regulation of the surface markers (left panel) and transcription factors (right panel) throughout the ILC ontogeny. The graphs show the relative RNA expression among the different ILC progenitor stages (100% represents the highest expression for each gene detected across the six different populations).

Text mining of the figure suggests these Homo sapiens genes: EOMES, GATA3, ID2, TCF7, TOX, NFIL3, ZBTB16, CXCR6, IL2RA
